Pathway figure: The rise of the Enterococcus: beyond vancomycin resistance
Paper: The rise of the Enterococcus: beyond vancomycin resistance. Cesar A. Arias, et al. Nat Rev Microbiol. ;10(4):266-278. PMC3621121, F4

Caption: Enterococci are intrinsically resistant to several antibiotics and can acquire mutations and exogenous genes that confer resistance to additional drugs. The main mechanisms of antibiotic resistance are shown. In Enterococcus faecium, resistance to ampicillin occurs through the production of penicillin-binding protein 5 (PBP5), which has low affinity for β-lactams. Enterococci exhibit intrinsic low-level resistance to aminoglycosides such as streptomycin or gentamicin owing to low uptake of these highly polar molecules. High-level resistance results from the acquisition of aminoglycoside-modifying enzymes or, for streptomycin, can result from ribosomal mutations that result in altered target binding. Resistance to the glycopeptide vancomycin occurs through a well-characterized mechanism of reduced vancomycin-binding affinity, involving alterations in the peptidoglycan synthesis pathway. Resistance of Enterococcus spp. to the streptogramin quinupristin–dalfopristin (Q–D) involves several pathways, including drug modification (by virginiamycin acetyltransferase (Vat)), drug inactivation (through virginiamycin B lysase (Vgb)) and drug efflux (via the ATP-binding cassette protein macrolide streptogramin resistance protein (MsrC)). Resistance to the oxazolidinone linezolid is rare, but the most common pathway involves mutation in the 23S ribosomal RNA ribosome-binding site. Resistance of E. faecalis to the lipopetide daptomycin has been shown to involve altered interactions with the cell membrane and requires the membrane protein LiaF and enzymes involved in phospholipid metabolism, such as a member of the glycerophosphoryl diester phosphodiesterase family (GdpD) and cardiolipin synthase (Cls).
